L-histidine degradation into L-glutamate in Ectopseudomonas mendocina (strain ymp) (Pseudomonas mendocina)

Class: Amino-acid degradation

Sub-pathway: N-formimidoyl-L-glutamate from L-histidine
Step 3 of 3: Imidazolonepropionase, gene hutI (Pmen_4073), UniProt A4XZQ4, EC 3.5.2.7
  4-imidazolone-5-propanoate + H2O = N-formimidoyl-L-glutamate [RHEA:23660]
  Cofactors: Zn(2+), Fe(3+)
  Location: Cytoplasm
  Evidence for the pathway: by sequence model
